Phosphonoacetaldehyde (cpd02024) in ModelSEED biochemistry

formula C2H4O4P, charge -1, mass 122.0; SMILES O=CCP(=O)([O-])O; InChIKey YEMKIGUKNDOZEG-UHFFFAOYSA-M

Synonyms: 2-Oxoethylphosphonate; 2-Phosphonoacetaldehyde; 2-phosphonoacetaldehyde; acetylphosphonate; hydrogen (2-oxoethyl)phosphonate; phosphonic acid, (2-oxoethyl)-; phosphonoacetaldehyde anion

KEGG C03167; MetaCyc CPD-551; ChEBI 58383; BiGG Pald

Formed in:
- H+ + 3-Phosphonopyruvate => CO2 + Phosphonoacetaldehyde (rxn02845, EC 4.1.1.82)
- Pyruvate + Ciliatine <=> L-Alanine + Phosphonoacetaldehyde (rxn02900, EC 2.6.1.37)
- Vitamin B12 + 2-Hydroxypropylphosphonate <=> 3 H+ + Phosphonoacetaldehyde + Methylcobalamin (rxn06884, EC 2.1.1.-)
- Aquacobalamin + 2-Hydroxypropylphosphonate => H2O + Phosphonoacetaldehyde + Methylcobalamin (rxn11649, EC 2.1.1.-)
- Rhizocticin B => Phosphonoacetaldehyde (rxn15838)
- Rhizocticin A => Phosphonoacetaldehyde (rxn15839)
- Rhizocticin C => Phosphonoacetaldehyde (rxn15840)
- Rhizocticin D => Phosphonoacetaldehyde (rxn15841)
- NAD + 2-Hydroxyethylphosphonate <=> NADH + H+ + Phosphonoacetaldehyde (rxn16322, EC 1.1.1.309)
Consumed in:
- H2O + Phosphonoacetaldehyde => Phosphate + H+ + Acetaldehyde (rxn00537, EC 3.11.1.1)
- Phosphonoacetaldehyde => Fosfonet (rxn02965)
- Phosphonoacetaldehyde => Hydroxymethylphosphonate (rxn03520)
- Phosphonoacetaldehyde + AH2 <=> 2-Hydroxyethylphosphonate + A (rxn06885)
- NADPH + H+ + Phosphonoacetaldehyde <=> NADP + 2-Hydroxyethylphosphonate (rxn15826)
- H2O + NAD + Phosphonoacetaldehyde => NADH + 2 H+ + Fosfonet (rxn22959, EC 1.2.1.-)
- H+ + Phosphonoacetaldehyde + Aminated-Amine-Donors <=> Ciliatine + Deaminated-Amine-Donors (rxn22969)
- Oxaloacetate + H+ + Phosphonoacetaldehyde <=> CO2 + 2-keto-4-hydroxy-5-phosphopentanoate (rxn41724, EC 4.1.3.-)